Pathway figure: Representation of the mechanism of BA-induced apoptosis via mitochondrial pathway
Paper: Betulinic acid and obesity-related disorders. Lara Azevedo, et al. Front Pharmacol. 2025;16(NA). PMC12500761, F3

Caption: Representation of the mechanism of BA-induced apoptosis via mitochondrial pathway. BA increases pro-apoptotic proteins (Bax), inhibits anti-apoptotic proteins (Bcl-2), and promotes mitochondrial outer membrane permeabilization (MOMP). This results in the release of cytochrome c (Cyt c) and Smac into the cytosol. Additionally, BA increases reactive oxygen species (ROS) and inhibits NF-κB pathway by supressing IKK complex and IκBα. All these mechanisms culminate in the promotion of apoptosis. (Image created with an icon from smart.servier.com)
